Proposed biosynthetic pathway of flaviogeranins supported by the isolation of isolated flaviogeranin intermediates and congeners
Naphthoquinone-Based Meroterpenoids from Marine-Derived Streptomyces sp. B9173. Xinqian Shen, et al. Biomolecules. 2020 Aug;10(8):1187. PMC7463872, F4

Proposed biosynthetic pathway of flaviogeranins supported by the isolation of isolated flaviogeranin intermediates and congeners. Three common intermediates of the divergent biosynthetic pathway are highlighted in gray.
